Insm2 (MGI:MGI:1930787)
GO-CAM causal activity model. Organism: Mus musculus.

Annotated activities:
- Insm2 acts causally upstream of or within negative regulation of DNA-templated transcription [PMID 11221845]
- Insm2 has transcription corepressor activity [PMID 11221845]
Other statements:
- Insm2 (located in nucleus) [PMID 11221845]